Ligand: mirtazapine
Type: synthetic organic, approved drug

Targets:
- 5-HT2A receptor [HTR2A] (antagonist; pKi 7.2; human; PMID 15771415)
- 5-HT2C receptor [HTR2C] (antagonist; pKi 7.4; human; PMID 15771415)
- α2A-adrenoceptor [ADRA2A] (antagonist; pKi 6.8-7.1; human; PMID 15771415, 35224877)
- α2A-adrenoceptor [ADRA2A] (antagonist; pIC50 7.1; human; PMID 10636247)
- α2B-adrenoceptor [ADRA2B] (antagonist; pKi 6.1-6.7; human; PMID 10636247, 35224877)
- α2C-adrenoceptor [ADRA2C] (antagonist; pIC50 6.7; human; PMID 10636247)
- α2C-adrenoceptor [ADRA2C] (antagonist; pKi 7.0-7.7; human; PMID 15771415, 35224877)